Curated chemical-gene interactions, Comparative Toxicogenomics Database
Organism: Mus musculus

Interactions in context:
- the compound inhibits the reaction [1-Naphthylisothiocyanate results in increased expression of ABCB11 mRNA] (PMID 37968239)
- the compound affects the reaction [1-Naphthylisothiocyanate results in increased expression of ABCB4 mRNA] (PMID 37968239)
- the compound promotes the reaction [1-Naphthylisothiocyanate results in increased expression of ABCC4 mRNA] (PMID 37968239)
- the compound inhibits the reaction [1-Naphthylisothiocyanate results in increased expression of CYP2B10 mRNA] (PMID 37968239)
- [the compound co-treated with 1-Naphthylisothiocyanate] results in decreased expression of CYP8B1 protein (PMID 37968239)
- the compound promotes the reaction [1-Naphthylisothiocyanate results in decreased expression of CYP8B1 mRNA] (PMID 37968239)
- the compound inhibits the reaction [1-Naphthylisothiocyanate results in increased expression of NR1I2 mRNA] (PMID 37968239)
- [NR1I2 protein affects the susceptibility to Pregnenolone Carbonitrile] which affects the abundance of the compound (PMID 38971454)
- the compound inhibits the reaction [1-Naphthylisothiocyanate results in increased expression of SLC10A2 mRNA] (PMID 37968239)
- the compound inhibits the reaction [1-Naphthylisothiocyanate results in increased expression of SLC51A mRNA] (PMID 37968239)
- the compound inhibits the reaction [1-Naphthylisothiocyanate results in increased expression of SLC51B mRNA] (PMID 37968239)

Effects on cell and tissue processes:
- [procymidone affects bile acid metabolic process] which results in decreased abundance of the compound, in Serum (PMID 36764477)
- the compound inhibits the reaction [1-Naphthylisothiocyanate results in increased positive regulation of bile acid biosynthetic process], in Blood, Serum (PMID 37968239)
- the compound inhibits the reaction [1-Naphthylisothiocyanate results in increased positive regulation of necrotic cell death], in Liver (PMID 37968239)
- the compound inhibits the reaction [1-Naphthylisothiocyanate affects regulation of bile acid metabolic process], in Liver (PMID 37968239)
- [Methamphetamine results in decreased regulation of bile acid metabolic process] which results in decreased abundance of the compound, in Cecum (PMID 35688268)
- obeticholic acid inhibits the reaction [[Methamphetamine results in decreased regulation of bile acid metabolic process] which results in decreased abundance of the compound], in Cecum (PMID 35688268)
- [obeticholic acid results in decreased regulation of bile acid metabolic process] which results in increased abundance of the compound, in Cecum (PMID 35688268)

Compound: allocholic acid (MeSH C002001)
